SEC3, Sec3p (Saccharomyces cerevisiae S288c)

Lipid-related gene in the LIPID MAPS Proteome Database (LMP007002). Gene ID 856726. UniProt P33332.

Synonyms: PSL1
Alternate names: Sec3p
Function: Component of the exocyst complex involved in the docking of exocytic vesicles with fusion sites on the plasma membrane.
Similarity: Belongs to the SEC3 family. {ECO:0000305}.
Subunit: The exocyst complex is composed of SEC3, SEC5, SEC6, SEC8, SEC10, SEC15, EXO70 and EXO84.
GO function: GTP-Rho binding (IDA); phosphatidylinositol-4,5-bisphosphate binding (IDA)
GO process: endoplasmic reticulum inheritance (IMP); exocyst assembly (IMP); exocyst localization (IGI); exocytosis (IDA); Golgi to plasma membrane transport (IMP); protein transport (IEA); vesicle tethering involved in exocytosis (IC)
GO component: cellular bud neck (IDA); cellular bud tip (IDA); exocyst (IDA); incipient cellular bud site (IDA); mating projection tip (IDA)
Domains: Exocyst complex component Sec3, PIP2-binding N-terminal domain; Exocyst complex, component 1/SEC3